CDP-diacylglycerol biosynthesis in Pseudomonas aeruginosa (strain ATCC 15692 / DSM 22644 / CIP 104116 / JCM 14847 / LMG 12228 / 1C / PRS 101 / PAO1)

Class: Phospholipid metabolism

Sub-pathway: CDP-diacylglycerol from sn-glycerol 3-phosphate
Step 1 of 3: Glycerol-3-phosphate acyltransferase, gene plsB (PA3673), UniProt Q9HXW7, EC 2.3.1.15
  sn-glycerol 3-phosphate + an acyl-CoA = a 1-acyl-sn-glycero-3-phosphate + CoA [RHEA:15325]
  Location: Cell inner membrane; Peripheral membrane protein; Cytoplasmic side
Step 2 of 3: 1-acyl-sn-glycerol-3-phosphate acyltransferase, gene lptA (PA0005), UniProt Q9I7C1, EC 2.3.1.51
  a 1-acyl-sn-glycero-3-phosphate + an acyl-CoA = a 1,2-diacyl-sn-glycero-3-phosphate + CoA [RHEA:19709]
  Location: Cell inner membrane; Multi-pass membrane protein
  Function: Converts lysophosphatidic acid (LPA) into phosphatidic acid by incorporating acyl moiety at the 2 position.
  Evidence for the pathway: by similarity
Step 3 of 3: Phosphatidate cytidylyltransferase, gene cdsA (PA3651), UniProt Q59640, EC 2.7.7.41
  a 1,2-diacyl-sn-glycero-3-phosphate + CTP + H(+) => a CDP-1,2-diacyl-sn-glycerol + diphosphate [RHEA:16229]
  Location: Cell inner membrane; Multi-pass membrane protein
  Function: Transferase that catalyzes the synthesis of a CDP-diacylglycerol (CDP-DAG), the activated form of a phosphatidate.
  Evidence for the pathway: by similarity
